Sco-GEM: IMP Biosynthesis
Organism: Streptomyces coelicolor A3(2)
1 reaction and 2 genes.
The model file names no subsystems; reactions are grouped by the subsystem or pathway that their identifiers have in BiGG, VMH, KEGG or MetaCyc, so a group may be only a fragment of its pathway.

reaction | equation | compartment | EC | gene rule | PMID
AIRCr: phosphoribosylaminoimidazole carboxylase | 5-amino-1-(5-phospho-D-ribosyl)imidazole + CO2 <=> 5-amino-1-(5-phospho-D-ribosyl)imidazole-4-carboxylate + H+ | cytoplasm | 4.1.1.21 | SCO3059 and SCO3060 | -